Pathway: Tnfa_Notch_crosstalk
Organism: Homo sapiens
SIGNOR pathway: SIGNOR-Tnfa_Notch_crosstalk

Causal relations, from stimulus to outcome:
NOTCH1 (Neurogenic locus notch homolog protein 1) is a component of RBPJ/NOTCH (complex).
  Evidence (PMID 7566092; Homo sapiens): Here we show that activated forms of mNotch associate with the human analogue of Su(H), KBF2/RBP-Jk and act as transcriptional activators through the KBF2-binding sites of the HES-1 promoter.

DLL1 (Delta-like protein 1) up-regulates the activity of NOTCH1 by binding.
  Evidence (PMID 16140393; Homo sapiens, B-lymphocyte): Notch signaling is a highly conserved pathway involved in cell fate choice during development with Delta and Jagged constituting the two evolutionary conserved families of Notch ligands. These ligands are transmembrane proteins with conserved biochemical structure that share their receptors and signal through a common mechanism. Upon ligand binding Notch receptors are proteoliticaly cleaved, the intracellular domain of Notch (NICD) is released and translocated to the nucleus, where it activates target genes. In mammals, four receptors and five ligands have been described. Delta-1, Delta-3 and Delta-4 are homologues to Drosophila Delta and Jagged-1 and Jagged-2 to Drosophila Serrate.

gamma-secretase (complex: PSEN1, NCSTN, APH1A, PSENEN) up-regulates the activity of NOTCH1 by cleavage.
  Evidence (PMID 25610395; Homo sapiens): The membrane-bound Notch segment that results from this cleavage, known as Notch Intracellular Truncation domain (NEXT), is a γ-secretase substrate. γ-Secretase performs the subsequent cleavage at S3, releasing Notch intracellular domain (NICD) from the membrane and allowing for signal transduction through binding with the CBL-1, Su(H), Lag-1 family of DNA binding proteins.

NOTCH1 increases the expression of NOTCH1 by transcriptional regulation (indirect).
  Evidence (PMID 16990763; Homo sapiens, T-lymphocyte): Other notch target genes identi?ed In the thymoma cell line were dtx1 (gene for deltex1), i?-202, i?-204, i?-D3, adam19 (meltrinb).24 a number of other genes have been reported as being notch targets, including notch1 itself,28 nrarp in xenopus embryos,29 bcl2 in thymoma cells,30 ccnd1 (gene for cyclin d1) in a kidney cell line,31 dkn1a (gene for cyclindependent kinase inhibitor 1a (p21, cip1)) in keratinocytes32 and tcf3 (gene for e2a).

NOTCH1 increases the expression of HES1 by transcriptional regulation (indirect).
  Evidence (PMID 19165418; Homo sapiens): Several lines of evidence have suggested that these genes are indeed direct notch target genes: a) the promoters of hes1, hes5 and hes7 as well as hey1, hey2 and heyl subfamily of hes, related with yrpw motif) can be activated by a constitutive active form of notch1.

TNF (Tumor necrosis factor) increases the expression of NOTCH1 by transcriptional regulation (indirect).
  Evidence (PMID 14586405; Homo sapiens, rheumatoid arthritis disease specific synovial fibroblast): We found that TNF induced the expression of Notch-1, Notch-4, and Jagged-2 in RSF. The expression of these proteins was detected in the RA synovial tissues.

TNF increases the expression of HES1 by transcriptional regulation (indirect).
  Evidence (PMID 22190977; Homo sapiens, rheumatoid arthritis disease specific synovial fibroblast): Exposure of RA FLSs to TNF-α (10 ng/ml) led to increase of Hes-1, a target gene of Notch signaling, and a marked upregulation of Notch 2, Delta-like 1, and Delta-like 3 mRNA levels.

TNF up-regulates the activity of TNFRSF1A by binding.
  Evidence (PMID 17151142; Homo sapiens): TNF-α has two distinct plasma membrane receptors known as p55 and p75. These data indicate that myogenic activation of p38 requires TNF-alpha receptor-mediated signaling
  Evidence (PMID 14732063; Homo sapiens): Tumour necrosis factor (TNF) exerts two main effects: a beneficial one as an anti-infection, anti-tumour cytokine, and a detrimental one in the systemic inflammatory response syndrome (SIRS). Two receptors (TNF-R) mediate these effects. two distinct types of TNF-Rs have been identified and molecularly cloned: TNF-R55 (also referred to as TNFR1, p55 or CD120a) and TNF-R75 (also called TNFR2, p75 or CD120b)
  Evidence (PMID 21133840; Homo sapiens): TNF alpha and IFN gamma exhibit a cross-talk at the level of TNFR1 to induce activation of macrophages
  Evidence (PMID 23070005; Homo sapiens): For TNFR1, the cytokine TNFα binds to the receptor and triggers its trimerization, which leads to the assembly of the receptor complex and initiation of signaling.
  Evidence (PMID 10634209; Homo sapiens): TNF-induced apoptosis is mediated primarily through the activation of type I receptors
  Evidence (PMID 11502070; Homo sapiens): Binding of tnf to the extracellular domain of tnfrsf1a leads to homotrimerization.

TNF up-regulates the activity of NfKb-p65/p50 (complex) (indirect).
  Evidence (PMID 8530143; Homo sapiens): Data from our laboratory demonstrate that the TNF signal transduction pathway-mediating NF-kappa B activation involves two phospholipases, a phosphatidylcholine-specific phospholipase C (PC-PLC) and an endosomal acidic sphingomyelinase (aSMase). The aSMase activation by TNF is secondary to the generation of 1,2-diacylglycerol (DAG) produced by a TNF-responsive PC-PLC. SMase and its product ceramide induce degradation of the NF-kappa B inhibitor I kappa B as well as NF-kappa B activation.

HES1 (Transcription factor HES-1) down-regulates the activity of RBPJ/NOTCH (complex) by binding.
  Evidence (PMID 16682003; Mus musculus, heart): Here we show that hrt2 and hes1 interact with rbp-jkappa to negatively regulate notch-dependent activation of hrt and hes expression.

RBPJ/NOTCH (complex: NOTCH1, RBPJ, NOTCH) increases the expression of HES1 by transcriptional regulation.
  Evidence (PMID 7566092; Homo sapiens): Here we show that activated forms of mNotch associate with the human analogue of Su(H), KBF2/RBP-J kappa (refs 8,9) and act as transcriptional activators through the KBF2-binding sites of the HES-1 promoter.

TNFRSF1A (Tumor necrosis factor receptor superfamily member 1A) up-regulates the activity of TRADD by binding.
  Evidence (PMID 11502070; Homo sapiens): The death domain of tnfrsf1a provides a novel molecular interface that interacts specifically with the death domain of tradd.
  Evidence (PMID 7758105; Homo sapiens, HEK-293 cell): We have identified a novel 34 kda protein, designated tradd, that specifically interacts with an intracellular domain of tnfr1 tradd interacts with the death domain of tnfrsf1a to initiate distinct signaling cascades for two of the most important biological activities of tnf, nf-kb activation and programmed cell death tradd, a novel protein that specifically interacts with the death domain of tnfr1 and activates signaling pathways for both of these activities when overexpressed.
  Evidence (PMID 21232017; Mus musculus, MEF cell, macrophage): TRADD and RIP1 contain a C‐terminal death domain which mediates binding to the death domain of TNFR1. Upon association with ligated TNFR1, TRADD further recruits the adapter protein TRAF2 via its N‐terminal TRAF‐binding domain

TNFRSF1A up-regulates TRAF2.
  Evidence (PMID 10795740; Homo sapiens): We found that TNF-R1-mediated IKK activation requires both RIP and TRAF2 proteins. Although TRAF2 or RIP can be independently recruited to the TNF-R1 complex, neither one of them alone is capable of transducing the TNF signal that leads to IKK activation

TNFRSF1A destabilizes NFKBIA (indirect).
  Evidence (PMID 21232017; Mus musculus, MEF cell, macrophage): Tnfr1-induced phosforylation and degradarionn of ikb are almost completely abolished in tradd-deficient mefs,these hallmarks of classical nf-kn signaling are only attenuated in tradd-deficient macrophage.

NfKb-p65/p50 (complex: NFKB1, RELA) up-regulates the quantity of HES1 by transcriptional regulation (indirect).
  Evidence (PMID 24300895; Homo sapiens, U2-OS cell): These data indicate that basal NFκB activity at the conserved +26/+34 site of the HES1 gene promotes its expression, and that glucocorticoids can silence HES1 by inhibiting this activity.

NfKb-p65/p50 (complex) increases the expression of TNF by transcriptional regulation (indirect).
  Evidence (PMID 20219869; Homo sapiens, skeletal muscle): Once in the nucleus, NF-kB can induce the transcription of iNOS, TNF-alpha, and IL-1, which may then promote further NF-kB activation, as well as elevate the expression of other inflammatory mediators such as CCL2 and IL-6.

NFKBIA (NF-kappa-B inhibitor alpha) down-regulates the activity of NfKb-p65/p50 (complex) by binding.
  Evidence (PMID 9914500; Homo sapiens): In nonstimulated cells, nf-kappab is present in the cytosol where it is complexed to its inhibitor ikappab however, we found that only one of the activities, namely the ikk1/2 complex, exists as a pre-assembled kinase-substrate complex in which the ikks are directly or indirectly associated with several nf-kappab-related and ikappab-related proteins: rela, relb, crel, p100, p105, ikappa balpha, ikappa bbeta and ikappa bepsilon.
  Evidence (PMID 1340770; Homo sapiens): Nf-kappa b is an inducible transcription factor comprised of a 50-kd (p50) and a 65-kd (p65) subunit. Induction of nf-kappa b activity, which is a critical event in many signal transduction pathways, involves release from a cytoplasmic inhibitory protein, i kappa b, followed by translocation of the active transcription factor complex into the nucleus. we demonstrate by in vitro and in vivo methods that the recently cloned i kappa b/mad-3 interacts with both the p50 and p65 subunits of nf-kappa b

TRAF2 (TNF receptor-associated factor 2) up-regulates the activity of RIPK1 by binding.
  Evidence (PMID 21232017; Mus musculus, MEF cell, macrophage): Rip1 is known to directly interact with traf2

TRAF2 up-regulates the activity of RIPK1 by ubiquitination at Lys377 (NEPSLQSkLQDEANY).
  Evidence (PMID 15175328; Mus musculus, MEF cell): Taken together, these data suggest that Traf2 may be the E3 ubiquitin ligase that initiates TNF-α signaling, potentially by ubiquitinating Rip1. In the absence of Traf2, TNF-alpha-induced ubiquitination of Rip1 is impaired, suggesting that Traf2 may be the E3 ubiquitin ligase responsible for the TNF-alpha-dependent, ubiquitination of Rip1. Finally, recruitment of the ubiquitinated Tak1 complex is dependent on the presence of Rip1, suggesting that Rip1 ubiquitination rather than its phosphorylation is critical in signaling.
  Evidence (PMID 18621737; Homo sapiens): Following binding to tradd, traf2 was thought to mediate non-degradative lys-63-linked polyubiquitination of rip1 via its ring e3 ligase domain. Rip1 is known to directly interact with traf2.
  Evidence (PMID 21232017; Mus musculus, MEF cell, macrophage): Following binding to tradd, traf2 was thought to mediate non-degradative lys-63-linked polyubiquitination of rip1 via its ring e3 ligase domain. Rip1 is known to directly interact with traf2.
  Evidence (PMID 9712898; Homo sapiens): Following binding to tradd, traf2 was thought to mediate non-degradative lys-63-linked polyubiquitination of rip1 via its ring e3 ligase domain. Rip1 is known to directly interact with traf2.
  Evidence (PMID 8702708; Homo sapiens, HEK-293 cell): Following binding to tradd, traf2 was thought to mediate non-degradative lys-63-linked polyubiquitination of rip1 via its ring e3 ligase domain. Rip1 is known to directly interact with traf2.

TRAF2 up-regulates RIPK1.
  Evidence (PMID 10795740; Homo sapiens): We found that TNF-R1-mediated IKK activation requires both RIP and TRAF2 proteins. Although TRAF2 or RIP can be independently recruited to the TNF-R1 complex, neither one of them alone is capable of transducing the TNF signal that leads to IKK activation

TRADD (Tumor necrosis factor receptor type 1-associated DEATH domain protein) up-regulates the activity of TRAF2 by binding.
  Evidence (PMID 27383048; Homo sapiens, HEK-293 cell): Upon stimulation with TNFα, TNFR1 recruits TRADD, which provides a scaffold for the assembly of complex I at the plasma membrane by binding with RIP1, TRAF2 and cIAP.
  Evidence (PMID 14585074; Mus musculus): Tradd mediates recruitment of the traf2 adaptor protein
  Evidence (PMID 18621737; Mus musculus, fibrosarcoma cell): The high affinity of the tradd-traf2 interaction is required for efficient suppression of apoptosis upon stimulation of the tumor necrosis factor receptor1 (tnfr1), tnf-receptor-associated death domain (tradd) provides a scaffold for the assembly of complex i at the plasma membrane by binding receptor interacting protein 1 (rip1), tnfreceptor- associated factor 2 ,traf2 these results provide evidence that tradd can serve as an adaptor protein and recruit traf1, traf2, or both to tnfrsf1a. The demonstration that tradd interacts with traf2 and fadd, and can recruit both to tnfrsf1a, suggested that traf2 and fadd may be involved in tnfrsf1a tradd-mediated signaling. That these interactions define two distinct signaling pathways emanating from tradd (figure 9) is supported by the ability of traf2 and fadd to activate nf-kb and induce apoptosis, respectively.

TRADD up-regulates the activity of RIPK1 by binding.
  Evidence (PMID 8612133; Homo sapiens): We show that tradd interacts strongly with rip;rip is a serinethreonine kinase that is recruited by tradd to tnfr1 in a tnf-dependent process.

RIPK1 (Receptor-interacting serine/threonine-protein kinase 1) up-regulates the activity of RIPK1 by phosphorylation at Ser161 (IADLGLAsFKMWSKL), Ser20 (KSSDFLEsAELDSGG), Ser14 (LNVIKMKsSDFLESA), Ser15 (NVIKMKSsDFLESAE), Ser166 (LASFKMWsKLNNEEH).
  Evidence (PMID 18408713; in vitro): These data suggest that Ser14/15, Ser20, Ser161 and Ser166 represent autophosphorylation sites in vitro, detected in the RIP1 kinase assay (Fig. 1)

RIPK1 up-regulates the activity of IKK-complex (complex) by binding.
  Evidence (PMID 10795740; Mus musculus, fibroblast): We found that TNF-R1-mediated IKK activation requires both RIP and TRAF2 proteins. Although TRAF2 or RIP can be independently recruited to the TNF-R1 complex, neither one of them alone is capable of transducing the TNF signal that leads to IKK activation

IKK-complex (complex: IKBKB, CHUK, IKBKG) increases the expression of HES1 (indirect).
  Evidence (PMID 22056382; Homo sapiens): Tnf-α enhanced the transcriptional activity of a classical Notch target gene via Ikk2 by inducing histone H3 phosphorylation

IKK-complex (complex) up-regulates NfKb-p65/p50 (complex) by phosphorylation.
  Evidence (PMID 15489227; Homo sapiens): Chromatographic fractionation of cell extracts allowed the identification of two distinct enzymatic activities phosphorylating ser-536. Peak 1 represents an unknown kinase, whereas peak 2 contained ikkalpha, ikkbeta, ikkepsilon, and tbk1. collectively, our results provide evidence for at least five kinases that converge on ser-536 of p65 and a novel function for this phosphorylation site in the recruitment of components of the basal transcriptional machinery to the interleukin-8 promoter.
  Evidence (PMID 19609947; Homo sapiens, HEK-293 cell): Our data suggest that the stimulation of nfkb by akt is dependent on the phosphorylation of p65 at s534, mediated by ikk (ikb kinase) alfa and beta.

IKK-complex (complex) down-regulates NFKBIA by phosphorylation at Ser32 (LLDDRHDsGLDSMKD), Ser36 (RHDSGLDsMKDEEYE).
  Evidence (PMID 9346241; Homo sapiens): We described the purification of a 900 kda protein kinase complex, the ikb kinase (ikk), that phosphorylates ikbalfa and ikbbeta at the sites that mediate their ubiquitination and degradation
  Evidence (PMID 21232017; Homo sapiens): Tak1 become activated and then phosphorilates and activates ikk2 which in turn now phosphorylates ikba, marking it for k48-ubiquitination and proteasomal degradation

IKK-complex (complex) destabilizes NFKBIA by phosphorylation at Ser36 (RHDSGLDsMKDEEYE).
  Evidence (PMID 9346241; Homo sapiens, HeLa cell): We described the purification of a 900 kda protein kinase complex, the ikb kinase (ikk), that phosphorylates ikbalfa and ikbbeta at the sites that mediate their ubiquitination and degradation

IKK-complex (complex) down-regulates IKK-complex (complex) by phosphorylation.
  Evidence (PMID 10195894; Homo sapiens): Once activated, ikkbeta autophosphorylated at a carboxyl-terminal serine cluster. Such phosphorylation decreased ikk activity and may prevent prolonged activation of the inflammatory response

Genes: APH1A, CHUK, DLL1, HES1, IKBKB, IKBKG, NCSTN, NFKB1, NFKBIA, NOTCH1, NOTCH2, NOTCH3, NOTCH4, PSEN1, PSENEN, RBPJ, RELA, RIPK1, TNF, TNFRSF1A, TRADD, TRAF2